Curated chemical-gene interactions, Comparative Toxicogenomics Database
Organism: organism not stated

The compound binds to protein:
- NR1I2 (PMID 22429928)

The compound results in increased activity of protein:
- NR1I2 (PMID 22496397)

Interactions in context:
- the compound promotes the reaction [NR1I2 protein binds to NCOA1 protein] (PMID 18692084)
- the compound binds to and affects the activity of NR1I2 protein (PMID 15683829)
- the compound binds to and results in increased activity of NR1I2 protein (PMID 15833929)

Compound: Pregnenolone Carbonitrile (MeSH D011285)
